The Notch signalling pathway
Regulation of the Spermatogonial Stem Cell Niche. N Kostereva, et al. Reprod Domest Anim. ;43(Suppl 2):386-392. PMC2904914, Fig. 3

The Notch signalling pathway. After the binding of Jagged 1/2 to the Notch receptor, the intracellular portion of the Notch receptor is cleaved and becomes Notch intracellular domain (NICD). The NICD is a transcription factor that translocates into the nucleus to activate the expression of target genes (adapted from E. Lai, Memorial Sloan-Kettering Cancer Center, Sloan-Kettering Institute, New York, NY, USA)

Possible Homo sapiens genes, matched automatically to the figure's text: NOTCH2, CSHL1, NUMB, NOTCH1, NOTCH4, NOTCH3
